ABCC1 (ATP-binding cassette, sub-family C (CFTR/MRP), member 1)
Signalling relations curated in SPIKE. Organism: Homo sapiens.

- Upstream: NFE2L2 regulates (effect not stated) ABCC1 by transcription regulation [Kurz 2001, PMID 11467849]